Curated chemical-gene interactions, Comparative Toxicogenomics Database (part 2 of 2)
Organism: Mus musculus

- Mercury promotes the reaction [the compound results in increased expression of CYP1A1 mRNA] (PMID 15297030)
- Mercury promotes the reaction [the compound results in increased expression of CYP1A1 protein] (PMID 15297030)
- morin affects the reaction [the compound results in increased expression of CYP1A1 mRNA] (PMID 20930378)
- myricetin inhibits the reaction [the compound results in increased expression of CYP1A1 mRNA] (PMID 20930378)
- naringenin promotes the reaction [the compound results in increased expression of CYP1A1 mRNA] (PMID 20930378)
- neoandrographolide inhibits the reaction [the compound results in increased expression of CYP1A1 mRNA] (PMID 21963808)
- Oxygen inhibits the reaction [the compound results in increased expression of CYP1A1 mRNA] (PMID 29180065)
- Oxygen inhibits the reaction [the compound results in increased expression of CYP1A1 protein] (PMID 29180065)
- Oxygen promotes the reaction [the compound results in increased activity of CYP1A1 protein] (PMID 21745492)
- Oxygen promotes the reaction [the compound results in increased expression of CYP1A1 mRNA] (PMID 21745492)
- Oxygen promotes the reaction [the compound results in increased expression of CYP1A1 protein] (PMID 21745492)
- Pregnenolone Carbonitrile inhibits the reaction [the compound results in increased expression of CYP1A1 mRNA] (PMID 28428138)
- Pregnenolone Carbonitrile inhibits the reaction [the compound results in increased expression of CYP1A1 protein] (PMID 28428138)
- Quercetin inhibits the reaction [the compound results in increased expression of CYP1A1 mRNA] (PMID 20930378)
- Sorafenib inhibits the reaction [the compound results in increased expression of CYP1A1 mRNA] (PMID 35124147)
- Sorafenib inhibits the reaction [the compound results in increased expression of CYP1A1 protein] (PMID 35124147)
- Triclosan inhibits the reaction [the compound results in increased expression of CYP1A1 mRNA] (PMID 39653182)
- [andrographolide co-treated with the compound] results in increased expression of CYP1A2 mRNA (PMID 19737545)
- Berberine inhibits the reaction [the compound results in increased expression of CYP1A2 mRNA] (PMID 22342832)
- the compound promotes the reaction [Oxygen results in increased activity of CYP1A2 protein] (PMID 21745492)
- the compound promotes the reaction [Oxygen results in increased expression of CYP1A2 mRNA] (PMID 21745492)
- [the compound results in increased expression of CYP1A2 protein] which results in decreased susceptibility to Oxygen (PMID 28201809)
- CYP1A2 protein affects the reaction [the compound results in increased metabolism of Imiquimod] (PMID 31111189)
- Oxygen inhibits the reaction [the compound results in increased expression of CYP1A2 protein] (PMID 29180065)
- Oxygen promotes the reaction [the compound results in increased expression of CYP1A2 mRNA] (PMID 21745492)
- Pregnenolone Carbonitrile inhibits the reaction [the compound results in increased expression of CYP1A2 mRNA] (PMID 28428138)
- andrographolide promotes the reaction [the compound results in increased expression of CYP1B1 mRNA] (PMID 19737545)
- Apigenin affects the reaction [the compound results in increased expression of CYP1B1 mRNA] (PMID 20930378)
- Pregnenolone Carbonitrile inhibits the reaction [the compound results in increased expression of CYP1B1 mRNA] (PMID 28428138)
- the compound promotes the reaction [andrographolide results in increased expression of CYP2A4 mRNA] (PMID 19737545)
- [andrographolide co-treated with the compound] results in increased expression of CYP2B10 mRNA (PMID 19737545)
- [andrographolide co-treated with the compound] results in increased expression of CYP2B9 mRNA (PMID 19737545)
- [andrographolide co-treated with the compound] results in increased expression of CYP3A11 mRNA (PMID 19737545)
- [andrographolide co-treated with the compound] results in increased expression of DDC mRNA (PMID 19737545)
- [andrographolide co-treated with the compound] results in increased expression of EID3 mRNA (PMID 19737545)
- the compound results in decreased expression of and results in increased ubiquitination of FOS protein (PMID 26318284)
- UBE2L3 protein affects the reaction [the compound results in decreased expression of FOS protein] (PMID 26318284)
- [andrographolide co-treated with the compound] results in increased expression of GCLM mRNA (PMID 19737545)
- Lipopolysaccharides inhibits the reaction [the compound results in increased expression of GSTA1 mRNA] (PMID 15627257)
- Copper inhibits the reaction [the compound results in increased expression of GSTA2 mRNA] (PMID 15297030)
- Copper promotes the reaction [the compound results in increased activity of GSTA2 protein] (PMID 15297030)
- Lead inhibits the reaction [the compound results in increased activity of GSTA2 protein] (PMID 15297030)
- Lead inhibits the reaction [the compound results in increased expression of GSTA2 mRNA] (PMID 15297030)
- Mercury inhibits the reaction [the compound results in increased activity of GSTA2 protein] (PMID 15297030)
- Mercury promotes the reaction [the compound results in increased expression of GSTA2 mRNA] (PMID 15297030)
- [andrographolide co-treated with the compound] results in increased expression of GSTM2 mRNA (PMID 19737545)
- [andrographolide co-treated with the compound] results in increased expression of GSTM3 mRNA (PMID 19737545)
- [andrographolide co-treated with the compound] results in increased expression of GSTM4 mRNA (PMID 19737545)
- [the compound co-treated with Copper] results in increased expression of HMOX1 mRNA (PMID 15297030)
- [the compound co-treated with Lead] results in increased expression of HMOX1 mRNA (PMID 15297030)
- [the compound co-treated with Mercury] results in increased expression of HMOX1 mRNA (PMID 15297030)
- [andrographolide co-treated with the compound] results in decreased expression of HP mRNA (PMID 19737545)
- [andrographolide co-treated with the compound] results in increased expression of HPGD mRNA (PMID 19737545)
- [andrographolide co-treated with the compound] results in decreased expression of IKBKE mRNA (PMID 19737545)
- the compound promotes the reaction [Plant Extracts results in increased expression of IL13 protein] (PMID 22491429)
- the compound promotes the reaction [Plant Extracts results in increased expression of IL17A protein] (PMID 22491429)
- the compound promotes the reaction [Plant Extracts results in increased expression of IL5 protein] (PMID 22491429)
- [andrographolide co-treated with the compound] results in increased expression of KRT5 mRNA (PMID 19737545)
- the compound inhibits the reaction [[PRL protein co-treated with Dexamethasone] results in increased expression of LALBA mRNA] (PMID 29521512)
- Triclosan inhibits the reaction [the compound results in increased expression of MKI67 mRNA] (PMID 39653182)
- the compound inhibits the reaction [Triclosan affects the expression of MTOR protein] (PMID 39653182)
- [andrographolide co-treated with the compound] results in increased expression of NECAB1 mRNA (PMID 19737545)
- [andrographolide co-treated with the compound] results in decreased expression of NGB mRNA (PMID 19737545)
- [Triclosan co-treated with the compound] results in decreased expression of NOS3 protein (PMID 33722737)
- [andrographolide co-treated with the compound] results in increased expression of NQO1 mRNA (PMID 19737545)
- the compound affects the reaction [Oxygen results in increased expression of NQO1 mRNA] (PMID 21745492)
- the compound promotes the reaction [Oxygen results in increased expression of NQO1 mRNA] (PMID 29180065)
- the compound promotes the reaction [Oxygen results in increased expression of NQO1 protein] (PMID 29180065)
- [the compound results in increased expression of NQO1 protein] which results in decreased susceptibility to Oxygen (PMID 28201809)
- Cadmium inhibits the reaction [the compound results in increased expression of NQO1 mRNA] (PMID 15337587)
- Chromium inhibits the reaction [the compound results in increased activity of NQO1 protein] (PMID 15337587)
- Chromium inhibits the reaction [the compound results in increased expression of NQO1 mRNA] (PMID 15337587)
- Lipopolysaccharides inhibits the reaction [the compound results in increased expression of NQO1 mRNA] (PMID 15627257)
- Oxygen inhibits the reaction [the compound results in increased expression of NQO1 protein] (PMID 29180065)
- Oxygen promotes the reaction [the compound results in increased expression of NQO1 mRNA] (PMID 29180065)
- [the compound co-treated with Triclosan] results in increased expression of PCNA protein (PMID 39653182)
- [andrographolide co-treated with the compound] results in decreased expression of PDZRN3 mRNA (PMID 19737545)
- the compound inhibits the reaction [Colforsin results in increased expression of PER1 mRNA] (PMID 23291558)
- [andrographolide co-treated with the compound] results in increased expression of PHOSPHO1 mRNA (PMID 19737545)
- the compound affects the reaction [Triclosan results in increased expression of PIK3C3 protein] (PMID 39653182)
- [andrographolide co-treated with the compound] results in decreased expression of PLSCR1 mRNA (PMID 19737545)
- [andrographolide co-treated with the compound] results in increased expression of POR mRNA (PMID 19737545)
- alpha-naphthoflavone inhibits the reaction [the compound results in increased expression of PPARA protein] (PMID 21849270)
- [the compound co-treated with Triclosan] results in increased expression of PPARG protein (PMID 39653182)
- the compound inhibits the reaction [Triclosan results in decreased expression of PPARG protein] (PMID 39653182)
- the compound inhibits the reaction [Triclosan results in increased expression of PPARG protein] (PMID 33722737)
- the compound inhibits the reaction [[PRL protein co-treated with Dexamethasone] results in increased expression of WAP mRNA] (PMID 29521512)
- [andrographolide co-treated with the compound] results in increased expression of PTGR1 mRNA (PMID 19737545)
- the compound inhibits the reaction [Triclosan results in decreased expression of RELA protein] (PMID 33722737)
- [andrographolide co-treated with the compound] results in decreased expression of SBPL mRNA (PMID 19737545)
- [andrographolide co-treated with the compound] results in decreased expression of SERPINA7 mRNA (PMID 19737545)
- [andrographolide co-treated with the compound] results in increased expression of SLC1A4 mRNA (PMID 19737545)
- [andrographolide co-treated with the compound] results in decreased expression of SPP1 mRNA (PMID 19737545)
- [andrographolide co-treated with the compound] results in increased expression of SRXN1 mRNA (PMID 19737545)
- [andrographolide co-treated with the compound] results in decreased expression of STEAP4 mRNA (PMID 19737545)
- [andrographolide co-treated with the compound] results in increased expression of SVS3B mRNA (PMID 19737545)
- [andrographolide co-treated with the compound] results in increased expression of TDO2 mRNA (PMID 19737545)
- [andrographolide co-treated with the compound] results in decreased expression of THBS1 mRNA (PMID 19737545)
- [andrographolide co-treated with the compound] results in increased expression of TMPRSS11F mRNA (PMID 19737545)
- Dactinomycin inhibits the reaction [the compound results in increased expression of UBE2L3 mRNA] (PMID 26318284)
- [andrographolide co-treated with the compound] results in increased expression of UGT1A6 mRNA (PMID 19737545)
- [andrographolide co-treated with the compound] results in increased expression of UGT2B35 mRNA (PMID 19737545)
- [andrographolide co-treated with the compound] results in increased expression of UGT2B5 mRNA (PMID 19737545)
- [andrographolide co-treated with the compound] results in decreased expression of VCAM1 mRNA (PMID 19737545)
- [andrographolide co-treated with the compound] results in decreased expression of VIL1 mRNA (PMID 19737545)
- [andrographolide co-treated with the compound] results in decreased expression of VIM mRNA (PMID 19737545)

Effects on cell and tissue processes:
- the compound results in increased androgen metabolic process, in Liver (PMID 19903449)
- [the compound results in increased androgen metabolic process] which results in increased hydroxylation of Testosterone, in Liver (PMID 19903449)
- the compound inhibits the reaction [carbendazim results in increased apoptotic process], in Liver, Cell Line, Tumor (PMID 27286660)
- the compound results in decreased cellular metabolic process, in Liver, Cell Line, Tumor (PMID 35124147)
- [Sorafenib co-treated with the compound] results in decreased cellular metabolic process, in Liver, Cell Line, Tumor (PMID 35124147)
- the compound results in increased DNA replication, in Hepatocytes (PMID 32435917)
- the compound affects lipoprotein metabolic process, in Serum (PMID 29521512)
- AHR gene alternative form affects the reaction [the compound results in decreased mammary gland morphogenesis], in Mammary Glands, Animal (PMID 29521512)
- the compound results in decreased mammary gland morphogenesis, in Mammary Glands, Animal (PMID 29521512)
- [the compound binds to AHR protein] which results in increased membrane lipid catabolic process, in Hepatocytes, Cell Line, Tumor (PMID 15621696)
- the compound inhibits the reaction [Oxygen results in increased negative regulation of angiogenesis], in Lung (PMID 29180065)
- the compound inhibits the reaction [Oxygen results in increased negative regulation of lung alveolus development], in Lung (PMID 29180065)
- the compound results in increased negative regulation of lung alveolus development, in Lung (PMID 29180065)
- the compound inhibits the reaction [carbendazim results in increased negative regulation of mitotic cell cycle], in Liver, Cell Line, Tumor (PMID 27286660)
- the compound results in increased negative regulation of organ growth, in Lung (PMID 29180065)
- the compound results in increased oxidative demethylation, in Liver (PMID 22610983)
- the compound results in increased oxidative demethylation, in Microsomes, Liver (PMID 22499231)
- [the compound results in increased oxidative demethylation] which results in decreased methylation of 7-methoxyresorufin, in Liver (PMID 22610983)
- [the compound results in increased oxidative demethylation] which results in decreased methylation of 7-methoxyresorufin, in Microsomes, Liver (PMID 22499231)
- the compound promotes the reaction [Plant Extracts affects positive regulation of interleukin-13 production], in Spleen, Cells, Cultured (PMID 22491429)
- the compound promotes the reaction [Plant Extracts affects positive regulation of interleukin-17 production], in Spleen, Cells, Cultured (PMID 22491429)
- the compound promotes the reaction [Plant Extracts affects positive regulation of interleukin-5 production], in Spleen, Cells, Cultured (PMID 22491429)
- the compound inhibits the reaction [Oxygen results in increased positive regulation of macrophage chemotaxis], in Lung (PMID 29180065)
- the compound inhibits the reaction [Oxygen results in increased positive regulation of neutrophil chemotaxis], in Lung (PMID 29180065)
- the compound results in increased positive regulation of T-helper 17 cell differentiation, in Spleen, T-Lymphocytes, Helper-Inducer (PMID 25716673)
- AHR gene alternative form affects the reaction [the compound affects primary metabolic process], in Mammary Glands, Animal (PMID 29521512)
- AHR gene alternative form affects the reaction [the compound affects primary metabolic process], in Liver (PMID 29521512)
- AHR gene alternative form affects the reaction [the compound affects primary metabolic process], in Serum (PMID 29521512)
- AHR gene alternative form affects the reaction [[the compound affects primary metabolic process] which results in decreased abundance of Glucose], in Liver (PMID 29521512)
- AHR gene alternative form affects the reaction [[the compound affects primary metabolic process] which results in decreased abundance of Glucose], in Mammary Glands, Animal (PMID 29521512)
- AHR gene alternative form affects the reaction [[the compound affects primary metabolic process] which results in decreased abundance of Glycerylphosphorylcholine], in Serum (PMID 29521512)
- AHR gene alternative form affects the reaction [[the compound affects primary metabolic process] which results in decreased abundance of Phosphorylcholine], in Serum (PMID 29521512)
- AHR gene alternative form affects the reaction [[the compound affects primary metabolic process] which results in increased abundance of Amino Acids], in Mammary Glands, Animal (PMID 29521512)
- AHR gene alternative form affects the reaction [[the compound affects primary metabolic process] which results in increased abundance of Amino Acids], in Liver (PMID 29521512)
- AHR gene alternative form affects the reaction [[the compound affects primary metabolic process] which results in increased abundance of Choline], in Liver (PMID 29521512)
- AHR gene alternative form affects the reaction [[the compound affects primary metabolic process] which results in increased abundance of fumaric acid], in Mammary Glands, Animal (PMID 29521512)
- the compound affects primary metabolic process, in Mammary Glands, Animal (PMID 29521512)
- the compound affects primary metabolic process, in Liver (PMID 29521512)
- the compound affects primary metabolic process, in Serum (PMID 29521512)
- [the compound affects primary metabolic process] which results in decreased abundance of Glucose, in Mammary Glands, Animal (PMID 29521512)
- [the compound affects primary metabolic process] which results in decreased abundance of Glucose, in Liver (PMID 29521512)
- [the compound affects primary metabolic process] which results in decreased abundance of Glycerylphosphorylcholine, in Serum (PMID 29521512)
- [the compound affects primary metabolic process] which results in decreased abundance of Phosphorylcholine, in Serum (PMID 29521512)
- [the compound affects primary metabolic process] which results in increased abundance of Amino Acids, in Mammary Glands, Animal (PMID 29521512)
- [the compound affects primary metabolic process] which results in increased abundance of Amino Acids, in Liver (PMID 29521512)
- [the compound affects primary metabolic process] which results in increased abundance of Choline, in Liver (PMID 29521512)
- [the compound affects primary metabolic process] which results in increased abundance of fumaric acid, in Mammary Glands, Animal (PMID 29521512)
- the compound affects protein import into nucleus, in Hepatocytes, Cell Line, Tumor (PMID 39832710)
- [the compound affects protein import into nucleus] which results in increased import of AHR protein, in Hepatocytes, Cell Line, Tumor (PMID 39832710)
- the compound inhibits the reaction [CYP1A1 gene mutant form promotes the reaction [Oxygen results in increased response to increased oxygen levels]], in Lung (PMID 28201809)
- [the compound binds to AHR protein] which results in increased response to oxidative stress, in Hepatocytes, Cell Line, Tumor (PMID 15621696)
- the compound results in decreased sebaceous gland development, in Ear, External, Sebaceous Glands (PMID 28973660)
- the compound results in increased xenobiotic metabolic process, in Liver (PMID 19903449)
- the compound results in increased xenobiotic metabolic process, in Hepatocytes, Cell Line, Tumor (PMID 27159630)
- [the compound results in increased xenobiotic metabolic process] which results in decreased alkylation of 7-methoxyresorufin, in Liver (PMID 19903449)
- [the compound results in increased xenobiotic metabolic process] which results in decreased alkylation of benzyloxyresorufin, in Liver (PMID 19903449)
- [the compound results in increased xenobiotic metabolic process] which results in increased reduction of thiazolyl blue, in Hepatocytes, Cell Line, Tumor (PMID 27159630)

Compound: beta-Naphthoflavone (MeSH D019324)
